NAC076 regulon
Arabidopsis thaliana, AGRIS AtRegNet

Regulator gene: AT4G36160, NAC domain containing protein 76

Activated targets (1):
- VND7 (AT1G71930), vascular related NAC-domain protein 7: direct, PMID 25265867
